2,6-xylenol
Homo sapiens, Comparative Toxicogenomics Database, MeSH C036531

2,6-xylenol analog results in decreased activity of protein:
- CA1, CA2 (PMID 19231207)

2,6-xylenol results in increased activity of protein:
- TRPA1, TRPV3 (PMID 29658714)

2,6-xylenol results in decreased activity of protein:
- CA2 (PMID 19231207)

Interactions in context:
- 2,6-xylenol binds to and results in decreased activity of SCN4A protein (PMID 14662728)
